Noble1991_CardiacActionPotential_SodiumCalciumExchange (BioModels MODEL1006230073)

Publication: PMID 1785860

This a model from the article:
The role of sodium-calcium exchange during the cardiac action potential.
Noble D, Noble SJ, Bett GC, Earm YE, Ho WK, So IK. Ann N Y Acad Sci 1991;639:334-53 1785860 ,
Abstract:
Publication Types: Research Support, Non-U.S. Gov't Review
This model was taken from the CellML repository and automatically converted to SBML.
The original model was: Noble D, Noble SJ, Bett GC, Earm YE, Ho WK, So IK. (1991) - version=1.0
The original CellML model was created by:
Penny Noble
The University of Oxford


Rules and equations
- d(V_membrane)/dt = (-1) / Cm * (i_Stim + i_K1 + i_to + i_K + i_b_K + i_NaK + i_Na + i_b_Na + i_Ca_L_Na + i_NaCa + i_Ca_L_Ca + i_Ca_L_K + i_b_Ca)
- d(x)/dt = alpha_x * (1 - x) - beta_x * x
- d(m)/dt = alpha_m * (1 - m) - beta_m * m
- d(h)/dt = alpha_h * (1 - h) - beta_h * h
- d(d)/dt = speed_d * (alpha_d * (1 - d) - beta_d * d)
- d(f)/dt = speed_f * (alpha_f * (1 - f) - beta_f * f)
- d(s)/dt = alpha_s * (1 - s) - beta_s * s
- d(r)/dt = 333 * (1 / (1 + exp((-(V_transient_outward_current_r_gate + 4)) / 5)) - r)
- d(ActFrac)/dt = PrecFrac * ActRate - ActFrac * InactRate
- d(ProdFrac)/dt = ActFrac * InactRate - 1 * ProdFrac
- d(Na_i)/dt = (-1) / (1 * V_i * F) * (i_Na + i_b_Na + 3 * i_NaK + 3 * i_NaCa + i_Ca_L_Na)
- d(K_i)/dt = (-1) / (1 * V_i * F) * (i_K1 + i_K + i_Ca_L_K + i_to + i_b_K - 2 * i_NaK)
- d(Ca_i)/dt = (-1) / (2 * 1 * V_i * F) * (i_Ca_L_Ca + i_b_Ca - 2 * i_NaCa) + i_rel * V_rel_ratio / V_i_ratio - Ca_Calmod - Ca_Trop - i_up
- d(Ca_up)/dt = V_i_ratio / V_up_ratio * i_up - i_trans
- d(Ca_rel)/dt = V_up_ratio / V_rel_ratio * i_trans - i_rel
- d(Ca_Calmod)/dt = alpha_Calmod * Ca_i * (Calmod - Ca_Calmod) - beta_Calmod * Ca_Calmod
- d(Ca_Trop)/dt = alpha_Trop * Ca_i * (Trop - Ca_Trop) - beta_Trop * Ca_Trop
- i_Stim = {stim_amplitude if time >= stim_start and time <= stim_end and time - stim_start - floor((time - stim_start) / stim_period) * stim_period <= stim_duration; otherwise 0}
- E_Na = R * T / F * ln(Na_o / Na_i)
- E_K = R * T / F * ln(K_o / K_i)
- E_Ca = 0.5 * R * T / F * ln(Ca_o / Ca_i)
- E_mh = R * T / F * ln((Na_o + 0.12 * K_o) / (Na_i + 0.12 * K_i))
- i_K1 = g_K1 * K_o / (K_o + K_mk1) * (V_membrane - E_K) / (1 + exp((V_membrane - E_K - 10) * F * 2 / (R * T)))
- I_K = i_K_max * (K_i - K_o * exp((-V_membrane) * F / (R * T))) / 140
- i_K = x * I_K
- E0xa = V_time_dependent_potassium_current_x_gate + 50
- alpha_x = 0.5 * exp(0.0826 * E0xa) / (1 + exp(0.057 * E0xa))
- E0xb = V_time_dependent_potassium_current_x_gate + 20
- beta_x = 1.3 * exp((-0.06) * E0xb) / (1 + exp((-0.04) * E0xb))
- i_b_K = g_bk * (V_membrane - E_K)
- i_Na = g_Na * m^3 * h * (V_membrane - E_mh)
- E0_m = V_fast_sodium_current_m_gate + 41
- alpha_m = {2000 if abs(E0_m) < delta_m; otherwise 200 * E0_m / (1 - exp((-0.1) * E0_m))}
- beta_m = 8000 * exp((-0.056) * (V_fast_sodium_current_m_gate + 66))
- alpha_h = 20 * exp((-0.125) * (V_fast_sodium_current_h_gate + 75))
- beta_h = 2000 / (1 + 320 * exp((-0.1) * (V_fast_sodium_current_h_gate + 75)))
- i_b_Na = g_bna * (V_membrane - E_Na)
- i_Ca_L_Ca = 4 * P_Ca_L * d * f * (V_membrane - 50) * F / (R * T) / (1 - exp((-(V_membrane - 50)) * F * 2 / (R * T))) * (Ca_i * exp(100 * F / (R * T)) - Ca_o * exp((-(V_membrane - 50)) * F * 2 / (R * T)))
- i_Ca_L_K = P_CaK * P_Ca_L * d * f * (V_membrane - 50) * F / (R * T) / (1 - exp((-(V_membrane - 50)) * F / (R * T))) * (K_i * exp(50 * F / (R * T)) - K_o * exp((-(V_membrane - 50)) * F / (R * T)))
- i_Ca_L_Na = P_CaNa * P_Ca_L * d * f * (V_membrane - 50) * F / (R * T) / (1 - exp((-(V_membrane - 50)) * F / (R * T))) * (Na_i * exp(50 * F / (R * T)) - Na_o * exp((-(V_membrane - 50)) * F / (R * T)))
- i_Ca_L = i_Ca_L_Ca + i_Ca_L_K + i_Ca_L_Na
- E0_d = V_L_type_Ca_channel_d_gate + 24 - 5
- alpha_d = {120 if abs(E0_d) < 0.0001; otherwise 30 * E0_d / (1 - exp((-E0_d) / 4))}
- beta_d = {120 if abs(E0_d) < 0.0001; otherwise 12 * E0_d / (exp(E0_d / 10) - 1)}
- E0_f = V_L_type_Ca_channel_f_gate + 34
- alpha_f = {25 if abs(E0_f) < delta_f; otherwise 6.25 * E0_f / (exp(E0_f / 4) - 1)}
- beta_f = 50 / (1 + exp((-1) * (V_L_type_Ca_channel_f_gate + 34) / 4))
- i_b_Ca = g_bca * (V_membrane - E_Ca)
- i_to = g_to * (g_tos + s * (1 - g_tos)) * r * (V_membrane - E_K)
- alpha_s = 0.033 * exp((-V_transient_outward_current_s_gate) / 17)
- beta_s = 33 / (1 + exp((-0.125) * (V_transient_outward_current_s_gate + 10)))
- i_NaK = i_NaK_max * K_o / (K_mK + K_o) * Na_i / (K_mNa + Na_i)
- i_NaCa = k_NaCa * (exp(gamma * (n_NaCa - 2) * V_membrane * F / (R * T)) * Na_i^n_NaCa * Ca_o - exp((gamma - 1) * (n_NaCa - 2) * V_membrane * F / (R * T)) * Na_o^n_NaCa * Ca_i) / ((1 + d_NaCa * (Ca_i * Na_o^n_NaCa + Ca_o * Na_i^n_NaCa)) * (1 + Ca_i / 0.0069))
- K_1 = K_cyca * K_xcs / K_srca
- K_2 = Ca_i + Ca_up * K_1 + K_cyca * K_xcs + K_cyca
- i_up = Ca_i / K_2 * alpha_up - Ca_up * K_1 / K_2 * beta_up
- i_trans = 50 * (Ca_up - Ca_rel)
- VoltDep = exp(0.08 * (V_membrane - 40))
- RegBindSite = (Ca_i / (Ca_i + 0.0005))^2
- ActRate = 500 * RegBindSite
- InactRate = 60 + 500 * RegBindSite
- PrecFrac = 1 - ActFrac - ProdFrac
- i_rel = ((ActFrac / (ActFrac + 0.25))^2 * K_m_rel + K_leak_rate) * Ca_rel
- V_Cell = 3.14159 * radius^2 * length
- V_i_ratio = 1 - V_e_ratio - V_up_ratio - V_rel_ratio
- V_i = V_Cell * V_i_ratio

Parameters
V_membrane (V) = -93; R = 8314.47; T = 310; F = 96485.3; Cm = 9.5e-05; stim_start = 0.1; stim_end = 10000; stim_period = 1; stim_duration = 0.002; stim_amplitude = -6; K_mk1 = 10; g_K1 = 1
i_K_max = 1; x = 0.001; time_time_dependent_potassium_current_x_gate (time); V_time_dependent_potassium_current_x_gate (V); g_bk = 0.0006; g_Na = 2.5; m = 0.000105; V_fast_sodium_current_m_gate (V); time_fast_sodium_current_m_gate (time); delta_m = 1e-05; h = 0.998165; V_fast_sodium_current_h_gate (V)
time_fast_sodium_current_h_gate (time); g_bna = 0.0006; P_Ca_L = 0.25; P_CaK = 0.002; P_CaNa = 0.01; d = 0; V_L_type_Ca_channel_d_gate (V); time_L_type_Ca_channel_d_gate (time); speed_d = 3; f = 1; V_L_type_Ca_channel_f_gate (V); time_L_type_Ca_channel_f_gate (time)
speed_f = 0.5; delta_f = 0.0001; g_bca = 0.00025; g_to = 0.005; g_tos = 0; s = 1; V_transient_outward_current_s_gate (V); time_transient_outward_current_s_gate (time); r = 0; V_transient_outward_current_r_gate (V); time_transient_outward_current_r_gate (time); i_NaK_max = 0.7
K_mK = 1; K_mNa = 40; k_NaCa = 0.0005; n_NaCa = 3; d_NaCa = 0; gamma = 0.5; K_cyca = 0.0003; K_xcs = 0.4; K_srca = 0.5; alpha_up = 0.4; beta_up = 0.03; K_leak_rate = 0
K_m_rel = 250; ActFrac = 0; ProdFrac = 0; Na_o = 140; Na_i = 5; Ca_o = 2; K_o = 4; K_i = 140; Ca_i = 7.63e-06; Ca_up = 0.3013; Ca_rel = 0.2989; Ca_Calmod = 0.0003
Ca_Trop = 0.0002; Calmod = 0.02; Trop = 0.05; alpha_Calmod = 100000; beta_Calmod = 50; alpha_Trop = 100000; beta_Trop = 200; radius = 0.012; length = 0.074; V_rel_ratio = 0.1; V_e_ratio = 0.4; V_up_ratio = 0.01